# BLOC1S2
Organism: Homo sapiens

Complexes listed under this subunit:
1. BORC complex: SNAPIN, BLOC1S1, BLOC1S2, BORCS5, BORCS7, BORCS8, BORCS6, KXD1 [CORUM, ComplexPortal, KEGG-MEDICUS; PMID 14755292, 25898167]